Estrogen receptor action
Estrogens and Androgens in Skeletal Physiology and Pathophysiology. Maria Almeida, et al. Physiol Rev. 2017 Jan;97(1):135-187. PMC5539371, FIGURE 5

Mechanisms of estrogen receptor action. A: classical genomic signaling in which the ligand-activated receptor dimer attaches to estrogen response elements (ERE) on DNA, and activates or represses transcription. B: ERE-independent genomic signaling pathway in which the ligand-activated receptor binds to other transcription factors (e.g., p50 and p65 subunits of NF-κB) and prevents them from binding to their response elements. C and D: nongenotropic mode of action in which the ligand-activated receptor (in the plasma membrane) activates cytoplasmic kinases which in turn cause the phosphorylation of substrate proteins and transcription factors (e.g., Elk-1 and c-jun) that positively (C) or negatively (D) regulate transcription. [From Manolagas et al. ().]
